# Tubular aggregate myopathy
KEGG disease H02258
Category: Musculoskeletal disease

Tubular aggregate myopathy (TAM) is a hereditary muscle disorder characterized by the presence of tubular aggregates, abnormal structures in the skeletal muscle. It has been reported that activating mutations in STIM1 and ORAI1 cause TAM. ORAI1 encodes a subunit of calcium release-activated calcium (CRAC) channel, and STIM1 encodes a Ca2+ sensor that controls CRAC channels.

## Genes
(TAM1) STIM1 (stromal interaction molecule 1)
(TAM2) ORAI1 (ORAI calcium release-activated calcium modulator 1)

## Pathways
Calcium signaling pathway (hsa04020)

## Networks
Calcium signaling (nt06528)

## Classification
Human diseases in ICD-11 classification > 08 Diseases of the nervous system > Diseases of neuromuscular junction or muscle > Primary disorders of muscles > 8C72  Congenital myopathies
Pathway-based classification of diseases > Signal transduction > nt06528  Calcium signaling

## Cross-references
ICD-11: 8C72.Y
MeSH: D020914
OMIM: 160565 615883

## References
Bohm J et al. Clinical, histological and genetic characterisation of patients with tubular aggregate myopathy caused by mutations in STIM1. J Med Genet 51:824-33 (2014) PMID:25326555 [TAM1]
Endo Y et al. Dominant mutations in ORAI1 cause tubular aggregate myopathy with hypocalcemia via constitutive activation of store-operated Ca(2)(+) channels. Hum Mol Genet 24:637-48 (2015) PMID:25227914 [TAM2]
Nesin V et al. Activating mutations in STIM1 and ORAI1 cause overlapping syndromes of tubular myopathy and congenital miosis. Proc Natl Acad Sci U S A 111:4197-202 (2014) doi:10.1073/pnas.1312520111
